Pathway figure: Responses of Solid Tumor Cells in DMEM to Reactive Oxygen Species Generated by Non-Thermal Plasma and Chemically Induced ROS Systems
Paper: Responses of Solid Tumor Cells in DMEM to Reactive Oxygen Species Generated by Non-Thermal Plasma and Chemically Induced ROS Systems. Neha Kaushik, et al. Sci Rep. 2015;5:8587. PMC4341198, F8
Automatic matches of the figure's words to Homo sapiens gene names (unchecked): CAT, BAX, H2AX

Caption: . The molecular mechanism of soft-jet plasma induced cancer cell apoptosis via mitochondrial intrinsic pathway and ERK/MAPK activation.
